hsa-miR-4741
Homo sapiens, miRTarBase

Content: experimentally tested microRNA to target interactions; genes are those of the organism named

Weak evidence from HITS-CLIP, PMID 19536157 (6):
- SLC39A11 (solute carrier family 39 member 11)
- SLC2A8 (solute carrier family 2 member 8)
- ZSCAN25 (zinc finger and SCAN domain containing 25)
- PTGS1 (prostaglandin-endoperoxide synthase 1)
- HLA-B (major histocompatibility complex, class I, B)
- DAO (D-amino acid oxidase)

Weak evidence from HITS-CLIP, PMID 23313552 (3):
ARHGEF18, COX6B1, WARS1

Weak evidence from HITS-CLIP, PMID 23824327 (6):
- ELK1 (ETS transcription factor ELK1)
- GDE1 (glycerophosphodiester phosphodiesterase 1)
- MED28 (mediator complex subunit 28)
- POU2F3 (POU class 2 homeobox 3)
- RAD54L2 (RAD54 like 2)
- TIAL1 (TIA1 cytotoxic granule associated RNA binding protein like 1)

Weak evidence from HITS-CLIP, PMID 24906430 (1):
- THRA (thyroid hormone receptor alpha)

Weak evidence from HITS-CLIP, PMID 27418678 (1):
- PRRT2 (proline rich transmembrane protein 2)

Weak evidence from PAR-CLIP, PMID 20371350 (4):
RNF4, TAF8, DMRT2, PEX26

Weak evidence from PAR-CLIP, PMID 22012620 (4):
FADS6 SERF1A ANXA11 SERF1B

Weak evidence from PAR-CLIP, PMID 22100165 (1):
TIMM8B

Weak evidence from PAR-CLIP, PMID 23446348 (2):
- SPTBN2 (spectrin beta, non-erythrocytic 2)
- PALM2AKAP2 (PALM2 and AKAP2 fusion)

Weak evidence from PAR-CLIP, PMID 23592263 (15):
ABCC5, BARHL1, BCL7B, CCNF, DDX39B, HMGA1, KBTBD12, MLLT1, PHF19, PLXND1, POM121C, RHOA, SLC35H1, TMEM91, ZBTB39

Weak evidence from PAR-CLIP, PMID 24398324 (1):
MAPK1

Weak evidence from PAR-CLIP, PMID 26701625 (22):
ADGRL1, ADM2, AKT1S1, ASGR2, BARX2, CELF1, CLDN4, COL1A1, FBRS, FBXW8, FGF19, FOXK1, INAFM1, KMT2A, MAP1S, MBD3, PKM, PTPA, SBF1, SLC7A1, TRIM28, ZMIZ2

Weak evidence from PAR-CLIP, PMID 27292025 (7):
- ABCG8 (ATP binding cassette subfamily G member 8)
- EIF5AL1 (eukaryotic translation initiation factor 5A like 1)
- ORC6 (origin recognition complex subunit 6)
- SKI (SKI proto-oncogene)
- SLC12A7 (solute carrier family 12 member 7)
- TESPA1 (thymocyte expressed, positive selection associated 1)
- UBALD2 (UBA like domain containing 2)
